Type: synthetic organic

Targets:
1. mGlu4 receptor [Grm4] (allosteric modulator, positive; pEC50 6.4; rat; PMID 21966889)
2. mGlu4 receptor [GRM4] (allosteric modulator, positive; pEC50 6.5; human; PMID 21966889)

Ligand: VU0400195